AMP biosynthesis via salvage pathway in Kineococcus radiotolerans (strain ATCC BAA-149 / DSM 14245 / SRS30216)

Class: Purine metabolism

Sub-pathway: AMP from adenine
Step 1 of 1: Adenine phosphoribosyltransferase, gene apt (Krad_3049), UniProt A6WCH4, EC 2.4.2.7
  AMP + diphosphate = 5-phospho-alpha-D-ribose 1-diphosphate + adenine [RHEA:16609]
  Location: Cytoplasm
  Function: Catalyzes a salvage reaction resulting in the formation of AMP, that is energically less costly than de novo synthesis.
  Evidence for the pathway: by sequence model
